Rubisco shunt

Organism: Arabidopsis thaliana
Source: AraCyc PMN 17

Reaction steps:
1. β-D-fructofuranose 6-phosphate + D-glyceraldehyde 3-phosphate <=> D-erythrose 4-phosphate + D-xylulose 5-phosphate (EC 2.2.1.1; 2TRANSKETO-RXN)
   enzyme: transketolase, encoded by AT3G60750
2. β-D-fructofuranose 6-phosphate + D-erythrose 4-phosphate <=> D-sedoheptulose 7-phosphate + D-glyceraldehyde 3-phosphate (EC 2.2.1.2; TRANSALDOL-RXN)
   enzyme: transaldolase, encoded by AT1G12230, AT2G45290, AT5G13420
3. D-sedoheptulose 7-phosphate + D-glyceraldehyde 3-phosphate <=> D-ribose 5-phosphate + D-xylulose 5-phosphate (EC 2.2.1.1; 1TRANSKETO-RXN)
   enzyme: transketolase, encoded by AT3G60750, AT2G45290
4. D-ribose 5-phosphate <=> D-ribulose 5-phosphate (EC 5.3.1.6; RIB5PISOM-RXN)
   enzyme: ribose-5-phosphate isomerase, encoded by AT3G04790, AT1G71100, AT2G01290, AT5G44520, AT3G04880
5. D-xylulose 5-phosphate <=> D-ribulose 5-phosphate (EC 5.1.3.1; RIBULP3EPIM-RXN)
   enzyme: ribulose-phosphate 3-epimerase, encoded by AT1G63290, AT5G61410, AT3G01850
   follows step 3
6. D-ribulose 5-phosphate + ATP <=> H+ + D-ribulose-1,5-bisphosphate + ADP (EC 2.7.1.19; PHOSPHORIBULOKINASE-RXN)
   no enzyme is linked to this step in the database
   follows step 4
7. D-ribulose-1,5-bisphosphate + CO2 + H2O => 2 3-phospho-D-glycerate + 2 H+ (EC 4.1.1.39; RIBULOSE-BISPHOSPHATE-CARBOXYLASE-RXN)
   enzyme: Ribulose bisphosphate carboxylase small chain 1B, chloroplastic, encoded by rbcS1B (AT5G38430); evidence: PMID 8310058. Note: The RUBISCO small subunit is nuclear encoded by a small gene family. Four genes (rbcS1A, rbcS1B, rbcS2B, rbcS3B) have been described in this gene family and each is differentially regulated by light.
   enzyme: ribulose-bisphosphate carboxylase, encoded by AT2G07732, ATMG00280
   enzyme: Ribulose bisphosphate carboxylase small chain 3B, chloroplastic, encoded by rbcS3B (AT5G38410). Note: The RUBISCO small subunit is nuclear encoded by a small gene family. Four genes (rbcS1A, rbcS1B, rbcS2B, rbcS3B) have been described in this gene family and each is differentially regulated by light.
   enzyme: Ribulose bisphosphate carboxylase small chain 2B, chloroplastic, encoded by rbcS2B (AT5G38420); evidence: PMID 8310058. Note: The RUBISCO small subunit is encoded in the nuclear genome and is part of a small gene family. Four genes (rbcS1A, rbcS1B, rbcS2B, rbcS3B) have been described in this gene family and each is differentially regulated by light.
   enzyme: Ribulose bisphosphate carboxylase small chain 1A, chloroplastic, encoded by rbcS1A (AT1G67090). Note: The RUBISCO small subunit is nuclear encoded by a small gene family. Four genes (rbcS1A, rbcS1B, rbcS2B, rbcS3B) have been described in this gene family and each is differentially regulated by light.
8. 3-phospho-D-glycerate <=> 2-phospho-D-glycerate (EC 5.4.2.12; 3PGAREARR-RXN)
   enzyme: phosphoglycerate mutase (2,3-diphosphoglycerate-independent), encoded by AT4G09520, AT1G09780, AT3G08590, AT3G30841
9. 2-phospho-D-glycerate <=> phosphoenolpyruvate + H2O (EC 4.2.1.11; 2PGADEHYDRAT-RXN)
   enzyme: enolase, encoded by AT2G36530; evidence: PMID 12032082. Note: An Arabidopsis thaliana mutant (los2) was characterized, which exhibits a wilting phenotype under cold and light growth conditions (no phenotype was observed under dark cold or normal growth conditions) [PMID 12032082]. The point mutation was identified in the LOS gene which was predicted to encode a protein with enolase (phosphopyruvate hydratase) activity. The gene was heterologously expressed in E. coli where its function was confirmed [PMID 12032082]. Expression of the los2 mutant gene produced a protein with a significantly reduced activity at 22°C. Tissue extracts of the mutant Arabidopsis plants also had a significantly lower enolase activity at 22°C [PMID 12032082].
   enzyme: phosphopyruvate hydratase, encoded by AT2G29560
   enzyme: phosphopyruvate hydratase, encoded by AT1G74030; located in plastid
   follows step 7
10. H+ + phosphoenolpyruvate + ADP => pyruvate + ATP (EC 2.7.1.40; PEPDEPHOS-RXN)
   enzyme: pyruvate kinase, encoded by AT4G26390, AT3G25960, AT3G55650, AT5G56350, AT5G63680, AT3G04050, AT3G49160, AT5G08570, AT2G36580, AT3G55810, AT3G52990
   follows step 7

Genes (42): AT3G60750, AT1G12230, AT2G45290, TRA2, EMB3119, RSW10, RPI2, AT5G44520, DRT102, AT1G63290, RPE, AT3G01850, RBCS1B, AT2G07732, ATMG00280, RBCS3B, RBCS2B, RBCS1A, AT4G09520, iPGAM1, iPGAM2, AT3G30841, LOS2, ENOC, ENO1, AT4G26390, AT3G25960, AT3G55650, AT5G56350, AT5G63680, AT3G04050, AT3G49160, AT5G08570, AT2G36580, AT3G55810, AT3G52990, rbcL, PRK, CP12-2, PKP-BETA1, PKP-ALPHA, PKp3

Identifier: PWY-5723
Pathway class: Generation of Precursor Metabolite and Energy
Linked pathways: pyruvate -> pyruvate decarboxylation to acetyl CoA I
References: PMID 15592419

Summary:
Oil is a major carbon reserve in most plant seeds. Conversion of carbohydrates to oil is generally achieved by glycolysis I (from glucose 6-phosphate) and glycolysis IV. Pyruvate, the end product of glycolysis, is further decarboxylated to acetyl-CoA, the precursor for fatty acid and oil biosynthesis. However, in the process, one-third of carbon is lost as CO2. An elegant experiment recently reported by Schwender et. al.[PMID 15592419], illustrated the existence of a Rubisco shunt. Comparing to glycolysis, the Rubisco shunt results in an increase of carbon conversion efficiency, yielding 20% more acetyl-CoA with 40% less carbon loss. They further showed that in oilseed rape, the Rubisco shunt is responsible for the production of 37% -75% of phosphoglycerate in the developing embryo. There are three stages in the Rubisco shunt. Stage I is composed of the non-oxidative pentose phosphate pathway (in reverse direction of what is shown in pentose phosphate pathway (non-oxidative branch) I), where a series re-arrangement of carbon skeleton converts the six-carbon sugar fructose-6-phosphate to the five-carbon sugar ribulose-5-phosphate. Ribulose-5-phosphate is further converted to ribulose-1,5-bisphosphate. The net change is: 5 fructose-6-phosphate = 6 ribulose-1,5-bisphosphate Stage II is catalyzed by the carboxylase activity of Rubisco, which fixes one molecule CO2 with one molecule ribulose-1,5-bisphosphate yielding two molecules three-carbon phosphoglycerate. The net change is: 6 ribulose-1,5-bisphosphate + 6 CO2 = 12 phosphoglycerate In stage III, phosphoglycerate is converted to pyruvate via the later steps of glycolysis. Pyruvate is further metabolized to acetyl-CoA which fuels fatty acid biosynthesis (fatty acid biosynthesis initiation (type II) and seed oil (diacylglycerol and triacylglycerol biosynthesis) accumulation. The net change is: 12 phosphoglycerate = 12 acetyl-CoA + 12 CO2 Overall, the net carbon stoichiometry via Rubisco shunt is: 5 fructose-6-phosphate = 12 acetyl-CoA + 6 CO2 Comparing to glycolysis: 5 fructose-6-phosphate = 10 acetyl-CoA + 10 CO2 Thus Rubisco shunt allows the conversion of carbohydrate into 20% more acetyl-CoA than glycolysis, and has 40% less carbon loss as CO2. Note that there is no active Calvin-Benson-Bassham cycle following the Rubisco step in developing seeds. This allows the continuation of Rubisco shunt to stage III. The whole pathway is located in the plastid.
